RHEA:27706: D-alanine--D-serine ligase

Enzyme classification: EC 6.3.2.35, D-alanine--D-serine ligase
Equation: D-serine + D-alanine + ATP = D-alanyl-D-serine + ADP + phosphate + H(+)
Participants:
- D-serine [D-serine zwitterion]: CHEBI:35247; formula C3H7NO3, charge 0; SMILES [NH3+][C@H](CO)C(=O)[O-]
- D-alanine [D-alanine zwitterion]: CHEBI:57416; formula C3H7NO2, charge 0; SMILES C[C@@H]([NH3+])C(=O)[O-]
- ATP [ATP(4−)]: CHEBI:30616; formula C10H12N5O13P3, charge -4; SMILES Nc1ncnc2c1ncn2[C@@H]1O[C@H](COP(=O)([O-])OP(=O)([O-])OP(=O)([O-])[O-])[C@@H](O)[C@H]1O
- D-alanyl-D-serine [D-alanyl-D-serine zwitterion]: CHEBI:60390; formula C6H12N2O4, charge 0; SMILES C[C@@H]([NH3+])C(=O)N[C@H](CO)C(=O)[O-]
- ADP [ADP(3−)]: CHEBI:456216; formula C10H12N5O10P2, charge -3; SMILES Nc1ncnc2c1ncn2[C@@H]1O[C@H](COP(=O)([O-])OP(=O)([O-])[O-])[C@@H](O)[C@H]1O
- phosphate [hydrogenphosphate]: CHEBI:43474; formula HO4P, charge -2; SMILES O=P([O-])([O-])O
- H(+) [hydron]: CHEBI:15378; formula H, charge 1; SMILES [H+]
Reaction SMILES (left to right): [NH3+][C@H](CO)C(=O)[O-].C[C@@H]([NH3+])C(=O)[O-].NC1=NC=NC2=C1N=CN2[C@@H]1O[C@H](COP(=O)([O-])OP(=O)([O-])OP(=O)([O-])[O-])[C@@H](O)[C@H]1O>>C[C@@H]([NH3+])C(=O)N[C@H](CO)C(=O)[O-].NC1=NC=NC2=C1N=CN2[C@@H]1O[C@H](COP(=O)([O-])OP(=O)([O-])[O-])[C@@H](O)[C@H]1O.O=P([O-])([O-])O.[H+]
Status: approved, chemically balanced.
Gene Ontology function: GO:0160222 D-alanine-D-serine ligase activity
Cross-references: MetaCyc RXN-11299

Enzymes curated in Swiss-Prot (2 proteins, 2 organisms):
- Enterococcus casseliflavus (Enterococcus flavescens): vanC2, Vancomycin C-type resistance protein VanC2 (Q47720; experimental; PMID:9294159, PMID:9545431)
- Enterococcus gallinarum: vanC1, Vancomycin C-type resistance protein VanC1 (P29753; experimental; PMID:8037690)

Literature: PMID:1551598, PMID:9294159
